Reactions and enzymes of one metabolic pathway
- selenide, water dikinase (EC 2.7.9.3) [Homo sapiens SEPHS1, SEPHS2; Mus musculus Sephs1, Sephs2; Escherichia coli K-12 selD]: ATP + selenide + H2O = AMP + selenophosphate + phosphate
   note: natural substrates
   ids: KEGG R03595; MetaCyc 2.7.9.3-RXN; BRENDA BR48098
- serine-tRNA ligase (EC 6.1.1.11) [Homo sapiens SARS1, SARS2; Mus musculus Sars1, Sars2; Saccharomyces cerevisiae S288C SES1, DIA4; Escherichia coli K-12 serS; Arabidopsis thaliana At5g27470, OVA7; Bacillus subtilis subsp. subtilis str. 168 serS]: tRNAsec + L-serine + ATP = L-seryl-[tRNAsec] + diphosphate + AMP
   note: natural substrates, nucleotide
   ids: MetaCyc RXN0-2161
- O-phospho-L-seryl-tRNASec:L-selenocysteinyl-tRNA synthase (EC 2.9.1.2) [Homo sapiens SEPSECS; Mus musculus Sepsecs]: O-phospho-L-seryl-[tRNASec] + selenophosphate + H2O = L-selenocysteinyl-[tRNAsec] + phosphate
   note: natural substrates, nucleotide
   ids: MetaCyc RXN-10039
- O-phosphoseryl-tRNASec kinase (EC 2.7.1.164) [Homo sapiens PSTK; Mus musculus Pstk]: L-seryl-[tRNAsec] + ATP = O-phospho-L-seryl-[tRNASec] + ADP + H+
   note: natural substrates, nucleotide
   ids: MetaCyc RXN-10038
Gene names in square brackets are Swiss-Prot proteins with that EC number.

Pathway: L-selenocysteine biosynthesis II (archaea and eukaryotes) (MetaCyc pathway; reactions matched in BKMS-react)